DYNLRB1 (dynein, light chain, roadblock-type 1)
Signalling relations curated in SPIKE. Organism: Homo sapiens.

- Interacts with: MPHOSPH6 (IP) [PMID 16189514]; DYNC1I1 (IP) [PMID 16189514]; BCL2L11 (Y2H) [PMID 10198631, 17145710]; HLA-B (Y2H) [PMID 17145710, 17353931]; BCL2L1 (Y2H) [PMID 17145710]; PALS2 (Y2H) [PMID 15231747]; PHLDA3 (Y2H) [PMID 17145710, 17353931]; EPB41 (Y2H) [PMID 17145710, 17353931]